EC 2.3.2.4: gamma-glutamylcyclotransferase (BRENDA)
Reaction: (gamma-L-glutamyl)-L-amino acid = 5-oxoproline + L-amino acid
Class: Transferases > Acyltransferases > Aminoacyltransferases
Synonyms: A2LD1, C7orf24, C7orf24 protein, cyclotransferase, gamma-glutamyl, gamma-glutamyl cyclotransferase, gamma-glutamyl cyclotransferases, gamma-glutamyl-amino acid cyclotransferase, gamma-glutamylamine cyclotransferase, gamma-glutamyltranspeptidase, gamma-L-glutamylcyclotransferase, GGACT, GGCT, GGCT2;1, GGCT2;2, GGCT2;3, L-glutamic cyclase, protein C7orf24, RipAY, RSp1022, {gamma}-glutamylamine cyclotransferase